tubulinyl-Tyr carboxypeptidase
EC 3.4.17.17
Class: Hydrolases > Acting on peptide bonds (peptidases) > Metallocarboxypeptidases
Also called: carboxypeptidase-tubulin; soluble carboxypeptidase; tubulin-tyrosine carboxypeptidase; tubulin carboxypeptidase; tubulinyltyrosine carboxypeptidase; tyrosinotubulin carboxypeptidase; tyrosyltubulin carboxypeptidase; TTCPase; brain I carboxypeptidase; carboxypeptidase 1; CCP1

[Reaction]
  Cleavage of the -Glu!Tyr bond to release the C-terminal tyrosine residue from the native tyrosinated tubulin. Inactive on Z-Glu-Tyr

[Comment]
  Active at neutral pH, from brain

[Orthologs]
  tubulinyl-Tyr carboxypeptidase (VASH, K23355): human VASH1, VASH2
  tubulin metallocarboxypeptidase 1 (MATCAP1, TMCP1, K27676): human MATCAP1

[History]
  EC 3.4.17.17 created 1992

[References]
  Argarana CE et al. Tubulinyl-tyrosine carboxypeptidase from chicken brain: properties and partial purification. J Neurochem 34:114-8 (1980) PMID:7452228
  Kumar N and Flavin M. Preferential action of a brain detyrosinolating carboxypeptidase on polymerized tubulin. J Biol Chem 256:7678-86 (1981) PMID:6114100
  Arce CA and Barra HS. Association of tubulinyl-tyrosine carboxypeptidase with microtubules. FEBS Lett 157:75-8 (1983) PMID:6862022
  Berezniuk I et al. Cytosolic carboxypeptidase 5 removes alpha- and gamma-linked glutamates from tubulin. J Biol Chem 288:30445-53 (2013) PMID:24022482
